MNXR103523: Quinine 3-Monooxygenase

Reaction: H(+) + estrone + O2 + NADPH = NADP(+) + 2-hydroxyestrone + H2O
Mass and charge balanced.
EC numbers: 1.14.14.1 (unspecific monooxygenase)

The same reaction in each source database:
- BiGG RE1587C (Quinine 3-Monooxygenase): H2O H2O + Nicotinamide adenine dinucleotide phosphate + 2-Hydroxyestrone = H+ + Nicotinamide adenine dinucleotide phosphate - reduced + O2 O2 + Estrone cytosol
- BiGG RE1587L (RE1587): H2O H2O + 2-Hydroxyestrone + Nicotinamide adenine dinucleotide phosphate = H+ + Estrone cytosol + Nicotinamide adenine dinucleotide phosphate - reduced + O2 O2
- BiGG RE1587R (RE1587): H2O H2O + Nicotinamide adenine dinucleotide phosphate + 2-Hydroxyestrone = H+ + Nicotinamide adenine dinucleotide phosphate - reduced + O2 O2 + Estrone cytosol
- KEGG R02355: Estrone + H+ + Oxygen + NADPH <=> 2-Hydroxyestrone + NADP+ + H2O
- ModelSEED rxn01695 (R02355): NADPH + O2 + H+ + Estrone = H2O + NADP + 2-Hydroxyestrone
- VMH RE1587C: O2 + h + Nicotinamide adenine dinucleotide phosphate - reduced + estrone => Water + Nicotinamide adenine dinucleotide phosphate + 2-Hydroxyestrone
- VMH RE1587L: h + O2 + Nicotinamide adenine dinucleotide phosphate - reduced + estrone => Water + Nicotinamide adenine dinucleotide phosphate + 2-Hydroxyestrone
- VMH RE1587R: O2 + h + Nicotinamide adenine dinucleotide phosphate - reduced + estrone => Water + Nicotinamide adenine dinucleotide phosphate + 2-Hydroxyestrone
